propylene glycol mono-t-butyl ether
Mus musculus, Comparative Toxicogenomics Database, MeSH C487282

Propylene glycol mono-t-butyl ether results in increased activity of protein:
- Nfe2l2 (PMID 30114225)
- Nr1i3 (PMID 30203046)

Propylene glycol mono-t-butyl ether affects the activity of protein:
- Stat5b (PMID 30114225)
